CGRP regulates various cells to promote bone repair
Research Progress in Calcitonin Gene-Related Peptide and Bone Repair. Qichang Wang, et al. Biomolecules. 2023 May;13(5). PMC10216440, F1

CGRP regulates various cells to promote bone repair. CGRP is secreted by sensory nerve cells, and its effects on bone tissue are: 1. CGRP can bind to the CLR receptor on the cell surface to directly enhance the osteoblast and osteogenic gene expression; 2. CGRP can inhibit the RANKL/RANK/NF-κB pathway by increasing OPG level, inhibiting osteoclast proliferation, and reducing the osteoclast effect; 3. CGRP can enhance the angiogenesis of vascular endothelial cells by promoting the expression of VEGF and HIF factors, induce angiogenesis, and provide nutritional support for bone repair; 4. CGRP can enhance the transformation of M0 into M2 macrophages and regulate the immune microenvironment of bone repair. CGRP is a calcitonin gene-related peptide, CLR is a calcein gene-related peptide receptor, RANK is the receptor activator of nuclear factor kappa B, RANKL is the receptor activator of nuclear factor kappa B ligand, OPG is osteoprotegerin, HIF is a hypoxia-inducible factor, and VEGF is a vascular endothelial growth factor

Automatic matches of the figure's words to Homo sapiens gene names (unchecked): CALCA, S100A12, VEGFA, VEGFB, VEGFC, VEGFD, PGF, TNFSF11, DCLK3, HIF1A, EPAS1, HIF3A, ARNT, ARNT2, BMAL1, BTF3P11, TNFRSF11B, TNFRSF11A
